Left side:
- D-5-benzylhydantoin: CHEBI:233540; formula C10H10N2O2, charge 0; SMILES O=C1NC(=O)[C@@H](Cc2ccccc2)N1
Right side:
- L-5-benzylhydantoin: CHEBI:176864; formula C10H10N2O2, charge 0; SMILES O=C1NC(=O)[C@H](Cc2ccccc2)N1
Reaction SMILES (left to right): O=C1NC(=O)[C@@H](CC2=CC=CC=C2)N1>>O=C1NC(=O)[C@H](CC2=CC=CC=C2)N1
Status: approved, chemically balanced.

Enzymes curated in Swiss-Prot (3 proteins, 3 organisms):
- Paenarthrobacter aurescens (Arthrobacter aurescens): hyuA, Hydantoin racemase (Q9F466; experimental; PMID:10949312)
- Pseudomonas sp. (strain NS671): hyuE, Hydantoin racemase (Q00924; experimental; PMID:1339422)
- Rhizobium meliloti (Ensifer meliloti) (Sinorhizobium meliloti): hyuA, Hydantoin racemase (Q6TMG4; experimental; PMID:14711700)

Literature: PMID:10949312, PMID:1339422

These participants make up RHEA:83991: D-5-benzylhydantoin = L-5-benzylhydantoin
Gene Ontology function: GO:0036348 hydantoin racemase activity
Cross-references: MetaCyc RXN-9387
Specific form of: a D-5-monosubstituted hydantoin = a L-5-monosubstituted hydantoin (RHEA:46624)
